A pathway in Homo sapiens.

Steps of the pathway:
- Superantigen (SEB) -> TRAJ10:CD3D:TRBJ1-4 complex
- TRAJ10:CD3D:TRBJ1-4 complex -> ZAP70
- ZAP70 -> AHSA1
- ZAP70 -> LAT
- ZAP70 -> SLP76 (LCP2)
- LAT -> GADS (GRAP2)
- LAT -> GRB2
- LAT -> PLCG1
- GADS (GRAP2) is linked to SLP76 (LCP2)
- SLP76 (LCP2) is linked to NCK (NCK1)
- SLP76 (LCP2) -> ITK
- NCK (NCK1) -> PAK (PAK1)
- ITK -> PLCG1
- PLCG1 -> IP3
- PLCG1 -> DAG1
- IP3 -> Calcium
- Calcium -> Calcium:Calmodulin complex
- Calcium:Calmodulin complex -> CHP1
- CHP1 -> NFAT (NFATC2)
- NFAT (NFATC2) -> Proliferation, differentiation, immune response [nucleus]
- DAG1 -> PRKCQ
- PRKCQ -> MALT1:CARMA1 (CARD11):BCL10 complex
- PRKCQ -> TAK1 (MAP3K7)
- MALT1:CARMA1 (CARD11):BCL10 complex -> IKBKG:IKBKB:CHUK complex
- IKBKG:IKBKB:CHUK complex -> NFKBIA:NFKB1 complex
- NFKBIA:NFKB1 complex -> Proliferation, differentiation, immune response [nucleus]
- TAK1 (MAP3K7) -> MKK7 (MAP2K7)
- MKK7 (MAP2K7) -> JNK2 (MAPK9)
- JNK2 (MAPK9) -> AP1 (JUN) [nucleus]
- AP1 (JUN) [nucleus] -> DNA [nucleus]
- DNA [nucleus] drives transcription or translation of (TNF, IL2, IL4, IL10, IFNG, IL5, CSF2, CDK4)
- GRB2 -> SOS (SOS1)
- SOS (SOS1) -> RAS (RRAS):GRP1 (Cyth3) complex
- RAS (RRAS):GRP1 (Cyth3) complex -> RAS (RRAS)
- RAS (RRAS) -> RAF (RAF1)
- RAF (RAF1) -> MEK2 (MAP2K2):MEK1 (MAP2K1) complex
- MEK2 (MAP2K2):MEK1 (MAP2K1) complex -> JUN:FOS complex
- JUN:FOS complex -> ERK (MAPK3)
- ERK (MAPK3) -> AP1 (JUN) [nucleus]
- CD8A:CD4 complex -> LCK
- LCK -> ZAP70
- PD1 (PDCD1) -> SHP1 (PTPN6)
- SHP1 (PTPN6) -> ZAP70
- CTLA4 -> SHP1 (PTPN6)
- PTPRC -> FYN
- PTPRC -> LCK
- CD28 -> PIP3
- CD28 -> GRB2
- PIP3 -> PDK1
- PIP3 -> AKT (AKT1)
- PDK1 -> AKT (AKT1)
- AKT (AKT1) -> COT (MAP3K8)
- AKT (AKT1) -| GSK3B
- COT (MAP3K8) -> NIK (MAP3K14)
- NIK (MAP3K14) -> IKBKG
- GSK3B -| NFAT (NFATC2)
- ICOS -> PI3K (PIK3CA)
- PI3K (PIK3CA) -> PIP3
- DLGH1 (DLG1) is linked to AHSA1
- CBL -| FYN
- CBL -| LCK
- CBL -| ZAP70
- Calmodulin (CALM1) -> Calcium:Calmodulin complex

Also drawn, without a connecting line: CD40L (CD40LG)

Gene products (66): DAG1, PTPN6, PLCG1, NFKBIA, PRKCQ, RAF1, TNF, IL2, GRB2, NCK1, MAP3K14, PTPRC, RRAS, LCP2, CBL, MAP3K8, AKT1, JUN, CHP1, GRAP2, IL4, DLG1, TRAJ10, IKBKG, CALM1, MAPK3, MAP2K2, MAP2K1, IKBKB, CD8A, LAT, IL10, MALT1, PDK1, FYN, PIK3CA, LCK, CTLA4, MAP2K7, CD3D, AHSA1, NFKB1, CD40LG, MAPK9, ITK, IFNG, CD4, CARD11, PDCD1, IL5, BCL10, FOS, PAK1, CSF2, TRBJ1-4, GSK3B, SOS1, CD28, Cyth3, MAP3K7, CDK4, ICOS, NFATC2, ZAP70, CHUK, Calmodulin

Small molecules: PIP3, IP3, Calcium

Pathway name: T-cell antigen receptor (TCR) pathway during Staphylococcus aureus infection
Homo sapiens pathway, WikiPathways WP3863
Classified as: toxic shock syndrome; immune response pathway; T cell; infectious disease pathway

This pathway is based on Figure 4 of "A Model of an Integrated Immune System Pathway in Homo sapiens and Its Interaction with Superantigen Producing Expression Regulatory Pathway in Staphylococcus aureus: Comparing Behavior of Pathogen Perturbed and Unperturbed Pathway"(see bibliography). The pathway displays the T-cell receptors of homo sapiens when infected with the disease Staphylococcus Enterotoxin B. The binding of a superantigen to the T cell receptor results in a protein signaling pathway resulting in cell proliferation, differentiation, and immune response due to altered DNA expression. SEB refers to Staphylococcal Enterotoxin B.

Diagram labels: Nucleus
Notes on components:
- DAG1: Dag Not Specified
- NFKBIA: Ikb Not Specified
- CD8A: CD8 Not Specified
- CD3D: CD3 Not Specified
- NFAT (NFATC2): General Name for Transcription Factors
References:
- Tomar N et al. (2013) A model of an integrated immune system pathway in Homo sapiens and its interaction with superantigen producing expression regulatory pathway in Staphylococcus aureus: comparing behavior of pathogen perturbed and unperturbed pathway. PLoS One. PMID 24324645